4-methoxy-17beta-estradiol (cpd37646) in ModelSEED biochemistry

formula C19H26O3, charge 0; SMILES COc1c(O)ccc2c1CC[C@@H]1[C@@H]2CC[C@]2(C)[C@@H](O)CC[C@@H]12; InChIKey BCWZIZLVBYHFES-PYEWSWHRSA-N

Synonyms: (17beta)-4-methoxyestra-1,3,5(10)-triene-3,17-diol; 4-MeOE2; 4-Methoxy-3,17beta-dihydroxy-1,3,5[10]-estratriene; 4-Methoxyestradiol; 4-Methoxyestradiol-17beta; 4-methoxyestra-1,3,5(10)-triene-3,17beta-diol

ChEBI 136975

Formed in:
- S-Adenosyl-L-methionine + 4-OH-Estradiol <=> S-Adenosyl-homocysteine + H+ + 4-methoxy-17beta-estradiol (rxn53419)
Consumed in:
- UDPglucuronate + 4-methoxy-17beta-estradiol <=> UDP + H+ + 4-methoxy-17beta-estradiol 3-O-(beta-D-glucuronate) (rxn53416)